# Testicular acid phosphatase (gene ACPT, UniProt Q9BZG2, HMDBP09380, locus 19q13.4)

Organism: Homo sapiens
Type: enzyme
EC: 3.1.3.48
Location: Membrane; Single-pass type I membrane protein (Potential)
General function: Involved in acid phosphatase activity
Specific function: Dephosphorylates receptor tyrosine-protein kinase erbB-4 and inhibits the ligand-induced proteolytic cleavage.
Domains: Acid_phosphat_A (PF00328)

## Reactions
A phosphate monoester + Water = an alcohol + Phosphate (experimental data)
reaction R00548 (experimental data)

## Associated metabolites
Riboflavin; Tartaric acid; 4-Nitrophenol; Phosphate; Flavin mononucleotide; Water; Propyl alcohol; 1-Butanol; Isobutanol; 1-Pentanol; 1-Hexanol; Isopropyl alcohol

## Pathways
Riboflavin metabolism (map00740)

## Gene Ontology
Cellular component: integral to membrane
Function: catalytic activity; phosphatase activity; phosphoric ester hydrolase activity; acid phosphatase activity; hydrolase activity; hydrolase activity, acting on ester bonds
Molecular function: acid phosphatase activity

## References
PMID 11414767, PMID 15219672